Organism: Mycobacterium avium (strain 104)

Sub-pathway: protein N(6)-(lipoyl)lysine from octanoyl-[acyl-carrier-protein]
Step 1 of 2: Octanoyltransferase, gene lipB (MAV_2271), UniProt A0QEY7, EC 2.3.1.181
  octanoyl-[ACP] + L-lysyl-[protein] = N(6)-octanoyl-L-lysyl-[protein] + holo-[ACP] + H(+) [RHEA:17665]
  Location: Cytoplasm
  Function: Catalyzes the transfer of endogenously produced octanoic acid from octanoyl-acyl-carrier-protein onto the lipoyl domains of lipoate-dependent enzymes. Lipoyl-ACP can also act as a substrate although octanoyl-ACP is likely to be the physiological substrate.
  Evidence for the pathway: by sequence model
Step 2 of 2: Lipoyl synthase, gene lipA (MAV_2270), UniProt A0QEY6, EC 2.8.1.8
  [[Fe-S] cluster scaffold protein carrying a second [4Fe-4S](2+) cluster] + N(6)-octanoyl-L-lysyl-[protein] + 2 oxidized [2Fe-2S]-[ferredoxin] + 2 S-adenosyl-L-methionine + 4 H(+) = [[Fe-S] cluster scaffold protein] + N(6)-[(R)-dihydrolipoyl]-L-lysyl-[protein] + 4 Fe(3+) + 2 hydrogen sulfide + 2 5'-deoxyadenosine + 2 L-methionine + 2 reduced [2Fe-2S]-[ferredoxin] [RHEA:16585]
  Cofactors: [4Fe-4S] cluster
  Location: Cytoplasm
  Function: Catalyzes the radical-mediated insertion of two sulfur atoms into the C-6 and C-8 positions of the octanoyl moiety bound to the lipoyl domains of lipoate-dependent enzymes, thereby converting the octanoylated domains into lipoylated derivatives.
  Evidence for the pathway: by sequence model

Pathway: protein lipoylation via endogenous pathway (protein modification) in Mycobacterium avium (strain 104).
